Organism: Rhodobacter capsulatus (strain ATCC BAA-309 / NBRC 16581 / SB1003)

Sub-pathway: N(2)-acetyl-L-ornithine from L-glutamate
Step 3 of 4: N-acetyl-gamma-glutamyl-phosphate reductase, gene argC (RCAP_rcc00553), UniProt Q9LA02, EC 1.2.1.38
  N-acetyl-L-glutamate 5-semialdehyde + phosphate + NADP(+) = N-acetyl-L-glutamyl 5-phosphate + NADPH + H(+) [RHEA:21588]
  Location: Cytoplasm
  Evidence for the pathway: by sequence model
Step 4 of 4: Acetylornithine aminotransferase, gene argD (RCAP_rcc03135), UniProt P30900, EC 2.6.1.11
  N(2)-acetyl-L-ornithine + 2-oxoglutarate = N-acetyl-L-glutamate 5-semialdehyde + L-glutamate [RHEA:18049]
  Cofactors: pyridoxal 5'-phosphate
  Location: Cytoplasm
  Evidence for the pathway: by sequence model

Pathway: L-arginine biosynthesis (amino-acid biosynthesis) in Rhodobacter capsulatus (strain ATCC BAA-309 / NBRC 16581 / SB1003).
